MNXR205676: reaction in the MetaNetX namespace

Reaction: UDP-N-acetyl-alpha-D-galactosamine + protein-linked serine residue (glycosaminoglycan attachment site) = UDP + N-Acetyl-alpha-D-galactosaminyl-polypeptide
Not balanced or not checked.
Compounds:
- UDP-N-acetyl-alpha-D-galactosamine (MNXM1100890; chebi:67138), C17H25N3O17P2, charge -2, SMILES CC(=O)N[C@H]1[C@@H](OP(=O)([O-])OP(=O)([O-])OC[C@H]2O[C@@H](N3C=CC(=O)NC3=O)[C@H](O)[C@@H]2O)O[C@H](CO)[C@H](O)[C@@H]1O
- protein-linked serine residue (glycosaminoglycan attachment site) (MNXM1563874; vmhM:Ser_Gly_Ala_X_Gly), C4H6N2O3*2, charge 0, SMILES [*]NC(=O)[C@H](CO)NC([*])=O
- UDP (MNXM1102128; chebi:58223), C9H11N2O12P2, charge -3, SMILES O=C1C=CN([C@@H]2O[C@H](COP(=O)([O-])OP(=O)([O-])[O-])[C@@H](O)[C@H]2O)C(=O)N1
- N-Acetyl-alpha-D-galactosaminyl-polypeptide (MNXM7559; keggC:C04387), C8H14NO6*, charge 0, SMILES [*]O[C@H]1O[C@H](CO)[C@H](O)[C@H](O)[C@H]1NC(C)=O

The same reaction in each source database:
- VMH HMR_7469: h + UDP + Tn antigen => protein-linked serine residue (glycosaminoglycan attachment site) + UDP-N-acetyl-D-galactosamine(2-)
